rab7a (ZFIN:ZDB-GENE-040426-1352)
Organism: Danio rerio
Type: Gene Ontology causal activity model

Annotated activities:
- rab7a acts causally upstream of or within endosomal transport [direct assay: PMID 26791407]
Other statements:
- rab7a (located in late endosome) [direct assay: PMID 21976318]